Key signals regulating YAP/TAZ activity
Targeting the Hippo pathway in cancer, fibrosis, wound healing and regenerative medicine. Anwesha Dey, et al. Nat Rev Drug Discov. ;19(7):480-494. PMC7880238, F1

YAP and TAZ activity is regulated by the LATS1 and LATS2 kinases, which phosphorylate YAP/TAZ on conserved residues. Phosphorylated YAP/TAZ (p-YAP/TAZ) associate with 14-3-3 proteins and are retained in the cytoplasm and targeted for degradation via the proteasome, consequently leading to low nuclear levels. Various upstream effectors of the LATS1 and LATS2 kinases have been identified, including the MST, MAP4K and TAOK families of kinases, which phosphorylate and activate LATS1/2. Cell polarity and adhesion regulators facilitate altered actin dynamics and Hippo pathway effector association to promote LATS1/2-mediated regulation of YAP/TAZ. G protein-coupled receptors (GPCRs), mechanical cues and signals transduced by the extracellular matrix and matrix-binding integrins - such as those transduced by FAK and SRC - can inactivate LATS1/2 or induce the dephosphorylation of YAP/TAZ via PP1A activation, collectively leading to hypo-phosphorylated YAP/TAZ. Hypo-phosphorylated YAP and TAZ accumulate in the nucleus, where they can bind to various transcription factors (TFs), most notably the TEAD family, to direct gene expression changes that control a range of biological events.

Candidate Homo sapiens genes, from OCR of the figure and alias matching: SRC, RHO, LATS1, LATS2, NF2, AMOT, TEAD1, TEAD2, TEAD4, TEAD3, MST1, TAOK2, TAOK3, TAOK1, MAP4K3, MAP4K5, MAP4K4, MAP4K1, MAP4K2
Candidate Mus musculus genes, from OCR of the figure and alias matching: Src, Rho, Lats1, Lats2, Nf2, Amot, Tead1, Tead2, Tead4, Tead3, Mst1, Taok2, Taok3, Taok1, Map4k3, Map4k5, Map4k4, Map4k1, Map4k2
